Organism: Paracidovorax citrulli (strain AAC00-1) (Acidovorax citrulli)

Member: Glycogen synthase, gene glgA (Aave_2986), UniProt A1TRG5, EC 2.4.1.21
  [(1->4)-alpha-D-glucosyl](n) + ADP-alpha-D-glucose = [(1->4)-alpha-D-glucosyl](n+1) + ADP + H(+) [RHEA:18189]
  Evidence for the pathway: by sequence model
Member: Glucose-1-phosphate adenylyltransferase, gene glgC (Aave_2982), UniProt A1TRG1, EC 2.7.7.27
  alpha-D-glucose 1-phosphate + ATP + H(+) = ADP-alpha-D-glucose + diphosphate [RHEA:12120]
  Evidence for the pathway: by sequence model

Pathway: glycogen biosynthesis (glycan biosynthesis) in Paracidovorax citrulli (strain AAC00-1) (Acidovorax citrulli).
